A compound

## Properties
- Formula: SiO2
- Exact mass: 59.9668
- Mol weight: 60.0843

This compound is Silica.
KEGG compound C19572
Also called: Silica, amorphous

## Comment
- Crystalline silica

## Cross-references
- CAS: 7631-86-9
- PubChem: 124490244
- ChEBI: 30563
